Equation: 5-(methylsulfanyl)-D-ribulose 1-phosphate = 1-(methylsulfanyl)ribulose 5-phosphate
Participants:
- 5-(methylsulfanyl)-D-ribulose 1-phosphate [S-methyl-5-thio-D-ribulose 1-phosphate(2−)]: CHEBI:58548; formula C6H11O7PS, charge -2; SMILES CSC[C@@H](O)[C@@H](O)C(=O)COP(=O)([O-])[O-]
- 1-(methylsulfanyl)ribulose 5-phosphate [1-(methylthio)ribulose 5-phosphate(2−)]: CHEBI:85606; formula C6H11O7PS, charge -2; SMILES CSCC(=O)[C@H](O)[C@H](O)COP(=O)([O-])[O-]
Reaction SMILES (left to right): CSC[C@@H](O)[C@@H](O)C(=O)COP(=O)([O-])[O-]>>CSCC(=O)[C@H](O)[C@H](O)COP(=O)([O-])[O-]
Status: approved, chemically balanced.

Enzymes curated in Swiss-Prot (1 proteins, 1 organisms):
- Rhodospirillum rubrum (strain ATCC 11170 / ATH 1.1.1 / DSM 467 / LMG 4362 / NCIMB 8255 / S1): rlp (Q2RSU7; experimental; PMID:18826254)

Literature: PMID:23042035, PMID:18826254, PMID:29636438

Enzyme classification: EC 5.3.3.23, S-methyl-5-thioribulose 1-phosphate isomerase
Cross-references: MetaCyc RXN-21321
Rhea entry RHEA:57580.
